UMP biosynthesis via salvage pathway in Enterococcus faecalis (strain ATCC 700802 / V583)

Class: Pyrimidine metabolism

Sub-pathway: UMP from uracil
Step 1 of 1: Uracil phosphoribosyltransferase, gene upp (EF_2549), UniProt Q831G0, EC 2.4.2.9
  UMP + diphosphate = 5-phospho-alpha-D-ribose 1-diphosphate + uracil [RHEA:13017]
  Cofactors: Mg(2+)
  Regulation: Allosterically activated by GTP.
  Function: Catalyzes the conversion of uracil and 5-phospho-alpha-D-ribose 1-diphosphate (PRPP) to UMP and diphosphate.
  Evidence for the pathway: by sequence model
